# Protein kinase C gamma type (gene PRKCG, UniProt P05128, BMDBP01203)

Organism: Bos taurus
Type: enzyme
EC: 2.7.11.13
General function: Involved in ATP binding
Specific function: Calcium-activated, phospholipid- and diacylglycerol (DAG)-dependent serine/threonine-protein kinase that plays diverse roles in neuronal cells and eye tissues, such as regulation of the neuronal receptors GRIA4/GLUR4 and GRIN1/NMDAR1, modulation of receptors and neuronal functions related to sensitivity to opiates, pain and alcohol, mediation of synaptic function and cell survival after ischemia, and inhibition of gap junction activity after oxidative stress. Binds and phosphorylates GRIA4/GLUR4 glutamate receptor and regulates its function by increasing plasma membrane-associated GRIA4 expression. In primary cerebellar neurons treated with the agonist 3,5-dihyidroxyphenylglycine, functions downstream of the metabotropic glutamate receptor GRM5/MGLUR5 and phosphorylates GRIN1/NMDAR1 receptor which plays a key role in synaptic plasticity, synaptogenesis, excitotoxicity, memory acquisition and learning. May be involved in the regulation of hippocampal long-term potentiation (LTP), but may be not necessary for the process of synaptic plasticity. May be involved in desensitization of mu-type opioid receptor-mediated G-protein activation in the spinal cord, and may be critical for the development and/or maintenance of morphine-induced reinforcing effects in the limbic forebrain. May modulate the functionality of mu-type-opioid receptors by participating in a signaling pathway which leads to the phosphorylation and degradation of opioid receptors. May also contributes to chronic morphine-induced changes in nociceptive processing. Plays a role in neuropathic pain mechanisms and contributes to the maintenance of the allodynia pain produced by peripheral inflammation. Plays an important role in initial sensitivity and tolerance to ethanol, by mediating the behavioral effects of ethanol as well as the effects of this drug on the GABA(A) receptors. During and after cerebral ischemia modulate neurotransmission and cell survival in synaptic membranes, and is involved in insulin-induced inhibition of necrosis, an important mechanism for minimizing ischemic injury. Required for the elimination of multiple climbing fibers during innervation of Purkinje cells in developing cerebellum. Is activated in lens epithelial cells upon hydrogen peroxide treatment, and phosphorylates connexin-43 (GJA1/CX43), resulting in disassembly of GJA1 gap junction plaques and inhibition of gap junction activity which could provide a protective effect against oxidative stress. Phosphorylates p53/TP53 and promotes p53/TP53-dependent apoptosis in response to DNA damage. Involved in the phase resetting of the cerebral cortex circadian clock during temporally restricted feeding. Stabilizes the core clock component ARNTL/BMAL1 by interfering with its ubiquitination, thus suppressing its degradation, resulting in phase resetting of the cerebral cortex clock.

## Associated metabolites
Calcium; ADP